Enzyme: 3,4-dihydroxy-2-butanone-4-phosphate synthase
EC 4.1.99.12
Class: Lyases > Carbon-carbon lyases > Other carbon-carbon lyases
Systematic name: D-ribulose 5-phosphate formate-lyase (L-3,4-dihydroxybutan-2-one 4-phosphate-forming)
Also called: DHBP synthase; L-3,4-dihydroxybutan-2-one-4-phosphate synthase

[Reaction]
* D-ribulose 5-phosphate = formate + L-3,4-dihydroxybutan-2-one 4-phosphate

[Reactions in KEGG]
* D-Ribulose 5-phosphate <=> L-3,4-Dihydroxybutan-2-one 4-phosphate + Formate (R07281)

[Substrates]
* D-ribulose 5-phosphate

[Products]
* formate; L-3,4-dihydroxybutan-2-one 4-phosphate

[Pathways]
* Riboflavin metabolism (map00740)
* Metabolic pathways (map01100)
* Biosynthesis of secondary metabolites (map01110)

[Comment]
* Requires a divalent cation, preferably Mg2+, for activity [1]. The reaction involves an intramolecular skeletal rearrangement, with the bonds in D-ribulose 5-phosphate that connect C-3 and C-5 to C-4 being broken, C-4 being removed as formate and reconnection of C-3 and C-5 [1]. The phosphorylated four-carbon product (L-3,4-dihydroxybutan-2-one 4-phosphate) is an intermediate in the biosynthesis of riboflavin [1].

[Orthologs]
* 3,4-dihydroxy 2-butanone 4-phosphate synthase / GTP cyclohydrolase II (ribBA, K14652): Arabidopsis RIBA2, RIBA3, GCH
* 3,4-dihydroxy 2-butanone 4-phosphate synthase (ribB, RIB3, K02858): budding yeast RIB3; E. coli ribB

[History]
* EC 4.1.99.12 created 2007

[References]
* Volk R and Bacher A. Studies on the 4-carbon precursor in the biosynthesis of riboflavin. Purification and properties of L-3,4-dihydroxy-2-butanone-4-phosphate synthase. J Biol Chem 265:19479-85 (1990) PMID:2246238
* Liao DI et al. Crystal structure of 3,4-dihydroxy-2-butanone 4-phosphate synthase of riboflavin biosynthesis. Structure 9:11-8 (2001) PMID:11342130
* Kelly MJ et al. The NMR structure of the 47-kDa dimeric enzyme 3,4-dihydroxy-2-butanone-4-phosphate synthase and ligand binding studies reveal the location of the active site. Proc Natl Acad Sci U S A 98:13025-30 (2001) PMID:11687623
* Liao DI et al. Structural definition of the active site and catalytic mechanism of 3,4-dihydroxy-2-butanone-4-phosphate synthase. Biochemistry 41:1795-806 (2002) PMID:11827524
* Fischer M et al. Biosynthesis of riboflavin in archaea studies on the mechanism of 3,4-dihydroxy-2-butanone-4-phosphate synthase of Methanococcus jannaschii. J Biol Chem 277:41410-6 (2002) PMID:12200440
* Steinbacher S et al. Structure of 3,4-dihydroxy-2-butanone 4-phosphate synthase from Methanococcus jannaschii in complex with divalent metal ions and the substrate ribulose 5-phosphate: implications for the catalytic mechanism. J Biol Chem 278:42256-65 (2003) PMID:12904291
* Steinbacher S et al. Metal sites in 3,4-dihydroxy-2-butanone 4-phosphate synthase from Methanococcus jannaschii in complex with the substrate ribulose 5-phosphate. Acta Crystallogr D Biol Crystallogr 60:1338-40 (2004) PMID:15213409
* Echt S et al. Potential anti-infective targets in pathogenic yeasts: structure and properties of 3,4-dihydroxy-2-butanone 4-phosphate synthase of Candida albicans. J Mol Biol 341:1085-96 (2004) PMID:15328619
